Organism: Mus musculus
Source: PhosphoSitePlus regulatory sites

Modified sites with a known effect (8):
- K18 ubiquitylation: KKSSPNCkLTVYLGK | function: molecular association, regulation | protein binding: mAChR M2 (induced); mAChR m1 (induced) | PMID 19055777
- K107 ubiquitylation: RLQDRLLkKLGQHAH | domain Arrestin_N | function: molecular association, regulation | protein binding: mAChR M2 (induced); mAChR m1 (induced) | PMID 19055777
- K108 ubiquitylation: LQDRLLKkLGQHAHP | domain Arrestin_N | function: molecular association, regulation | protein binding: mAChR M2 (induced); mAChR m1 (induced) | PMID 19055777
- K171 ubiquitylation: SVRLIIRkVQFAPET | domain Arrestin_N | function: protein degradation | PMID 33243993
- K207 ubiquitylation: HLEASLDkELYYHGE | domain Arrestin_C | function: molecular association, regulation | protein binding: mAChR M2 (induced); mAChR m1 (induced) | PMID 19055777
- K296 ubiquitylation: LALDGQLkHEDTNLA | domain Arrestin_C | function: molecular association, regulation | protein binding: mAChR M2 (induced); mAChR m1 (induced) | PMID 19055777
- S361 phosphorylation: ITLPRPQsAPRETDV | function: molecular association, regulation; receptor internalization, altered | protein binding: CLTC (disrupted) | note: decreases beta2-adrenergic receptor internalization | PMID 12186555
- T383 phosphorylation: EFDTNYAtDDDIVFE | function: molecular association, regulation; receptor internalization, altered | protein binding: CLTC (disrupted) | note: decreases beta2-adrenergic receptor internalization | PMID 12186555

Protein: Arrb2 (arrestin, beta 2)
Protein type: Adaptor/scaffold
UniProt: Q91YI4
